EIF1AY
Organism: Homo sapiens
Identifier: O14602
Protein name: Eukaryotic translation initiation factor 1A, Y-chromosomal

Regulation collected from pathway and interaction resources:
1. Binding partners, no direction known: ATXN1 [HPRD, IntAct, SPIKE; PMID 16713569, 32814053]

Intercellular roles and location: intracellular